Tryptophan metabolism in an organism that the file does not name
Subsystem of Published model mus_musculus, a genome-scale metabolic model of an organism that the file does not name. It holds 46 reactions.
The model file names no subsystems; reactions are grouped by the subsystem or pathway that their identifiers have in BiGG, VMH, KEGG or MetaCyc, so a group may be only a fragment of its pathway.

1. L-tryptophan:oxygen 2,3-oxidoreductase (decyclizing)
   Oxygen + L-Tryptophan => L-Formylkynurenine  (cytosol)

2. N-Formyl-L-kynurenine amidohydrolase
   H2O + L-Formylkynurenine => Formate + L-Kynurenine  (cytosol)

3. L-Kynurenine hydrolase
   H2O + L-Kynurenine => L-Alanine + Anthranilate  (cytosol)

4. L-Kynurenine:2-oxoglutarate aminotransferase
   2-Oxoglutarate + L-Kynurenine => L-Glutamate + 4-(2-Aminophenyl)-2,4-dioxobutanoate  (cytosol)

5. L-Kynurenine,NADPH:oxygen oxidoreductase (3-hydroxylating)
   NADPH + Oxygen + H+ + L-Kynurenine => H2O + 3-Hydroxy-L-kynurenine  (cytosol)

6. 3-Hydroxy-L-kynurenine hydrolase
   H2O + 3-Hydroxy-L-kynurenine => L-Alanine + 3-Hydroxyanthranilate  (cytosol)

7. 3-Hydroxyanthranilate:oxygen 3,4-oxidoreductase (decyclizing)
   Oxygen + 3-Hydroxyanthranilate => 2-Amino-3-carboxymuconate semialdehyde  (cytosol)

8. 2-Amino-3-carboxymuconate semialdehyde carboxy-lyase
   2-Amino-3-carboxymuconate semialdehyde => CO2 + 2-Aminomuconate semialdehyde  (cytosol)

9. 2-Aminomuconate semialdehyde:NAD+ 6-oxidoreductase
   H2O + 2-Aminomuconate semialdehyde => NADH + H+ + 2-Aminomuconate  (cytosol)

10. rxn01421
   H2O + NADH + H+ + 2-Aminomuconate => NH3 + 2-Oxoadipate  (cytosol)

11. 2-Oxoadipate:lipoamde 2-oxidoreductase(decarboxylating and
   2-Oxoadipate => NADH + CO2 + H+ + Glutaryl-CoA  (cytosol)

12. rxn01422
   H2O + NADPH + H+ + 2-Aminomuconate => NH3 + 2-Oxoadipate  (cytosol)

13. Hydorogen-peroxide:hydrogen-peroxide oxidoreductase
   2 Oxygen + 2 3-Hydroxyanthranilate => 2 H2O2 + Cinnavalininate  (cytosol)

14. 3-Hydroxyanthranilate O-methyltransferase
   3-Hydroxyanthranilate + Activated methyl group => 3-Methoxyanthranilate  (cytosol)

15. 3-Hydroxy-L-kynurenine:2-oxoglutarate aminotransferase
   2-Oxoglutarate + 3-Hydroxy-L-kynurenine => L-Glutamate + 4-(2-Amino-3-hydroxyphenyl)-2,4-dioxobutanoate  (cytosol)

16. Formylkynurenine hydrolase
   H2O + L-Formylkynurenine => L-Alanine + Formylanthranilate  (cytosol)

17. N-Formylanthranilate amidohydrolase
   H2O + Formylanthranilate => Formate + Anthranilate  (cytosol)

18. L-Tryptophan decarboxy-lyase
   L-Tryptophan => CO2 + Tryptamine  (cytosol)

19. Tryptamine:oxygen oxidoreductase(deaminating)(flavin-containing)
   H2O + Oxygen + Tryptamine => NH3 + H2O2 + Indole-3-acetaldehyde  (cytosol)

20. Indole-3-acetaldehyde:NAD+ oxidoreductase
   H2O + Indole-3-acetaldehyde => NADH + H+ + Indole-3-acetate  (cytosol)

21. L-Tryptophan,tetrahydrobiopterin:oxygen oxidoreductase
   Oxygen + L-Tryptophan + Tetrahydrobiopterin => H2O + Dihydrobiopterin + 5-Hydroxy-L-tryptophan  (cytosol)

22. 5-Hydroxy-L-tryptophan decarboxy-lyase
   5-Hydroxy-L-tryptophan => CO2 + 3-(2-Aminoethyl)-1H-indol-5-ol  (cytosol)

23. 5-Hydroxytryptamine:oxygen
   H2O + Oxygen + 3-(2-Aminoethyl)-1H-indol-5-ol => NH3 + H2O2 + 5-Hydroxyindoleacetaldehyde  (cytosol)

24. 5-Hydroxyindoleacetaldehyde:NAD+ oxidoreductase
   H2O + 5-Hydroxyindoleacetaldehyde => NADH + H+ + 5-Hydroxyindoleacetate  (cytosol)

25. 5-Hydroxyindoleacetaldehyde:oxygen oxidoreductase
   H2O + 5-Hydroxyindoleacetaldehyde => 5-Hydroxyindoleacetate  (cytosol)

26. 5-hydroxytryptamine:oxygen 2,3-dioxygenase (indole-decyclizing)
   Oxygen + 3-(2-Aminoethyl)-1H-indol-5-ol => Formyl-5-hydroxykynurenamine  (cytosol)

27. Acetyl-CoA:aralkylamine N-acetyltransferase
   Acetyl-CoA + 3-(2-Aminoethyl)-1H-indol-5-ol => N-Acetylserotonin  (cytosol)

28. serotonin O-methyltransferase
   3-(2-Aminoethyl)-1H-indol-5-ol + Activated methyl group => 5-Methoxytryptamine  (cytosol)

29. 5-hydroxy-L-tryptophan:oxygen 2,3-dioxygenase (indole-decyclizing)
   Oxygen + 5-Hydroxy-L-tryptophan => 5-Hydroxy-N-formylkynurenine  (cytosol)

30. Aryl-formylamine amidohydrolase
   H2O + 5-Hydroxy-N-formylkynurenine => Formate + 5-Hydroxykynurenine  (cytosol)

31. 5-Hydroxykynurenamine decarboxy-lyase
   5-Hydroxykynurenine => CO2 + 5-Hydroxykynurenamine  (cytosol)

32. 5-Hydroxykynurenamine:oxygen
   Oxygen + 5-Hydroxykynurenamine => NH3 + H2O2 + 4,6-Dihydroxyquinoline  (cytosol)

33. 2-Oxoadipate:lipoamde 2-oxidoreductase(decarboxylating and
   NAD+_mt [mitochondria] + CoA_mt [mitochondria] + 2-Oxoadipate_mt [cytosol] => NADH_mt [cytosol] + CO2_mt [cytosol] + H+_mt [cytosol] + Glutaryl-CoA_mt [mitochondria]

34. L-Kynurenine,NADPH:oxygen oxidoreductase (3-hydroxylating)
   NADPH_mt [mitochondria] + Oxygen_mt [cytosol] + H+_mt [cytosol] + L-Kynurenine_mt [mitochondria] => H2O_mt [cytosol] + NADP+_mt [mitochondria] + 3-Hydroxy-L-kynurenine_mt [mitochondria]

35. Tryptamine:oxygen oxidoreductase(deaminating)(flavin-containing)
   H2O_mt [cytosol] + Oxygen_mt [cytosol] + Tryptamine_mt [mitochondria] => NH3_mt [cytosol] + H2O2_mt [mitochondria] + Indole-3-acetaldehyde_mt [mitochondria]

36. Indole-3-acetaldehyde:NAD+ oxidoreductase
   H2O_mt [cytosol] + NAD+_mt [mitochondria] + Indole-3-acetaldehyde_mt [mitochondria] => NADH_mt [cytosol] + H+_mt [cytosol] + Indole-3-acetate_mt [mitochondria]

37. 5-Hydroxytryptamine:oxygen
   H2O_mt [cytosol] + Oxygen_mt [cytosol] + 3-(2-Aminoethyl)-1H-indol-5-ol_mt [mitochondria] => NH3_mt [cytosol] + H2O2_mt [mitochondria] + 5-Hydroxyindoleacetaldehyde_mt [mitochondria]

38. 5-Hydroxyindoleacetaldehyde:NAD+ oxidoreductase
   H2O_mt [cytosol] + NAD+_mt [mitochondria] + 5-Hydroxyindoleacetaldehyde_mt [mitochondria] => NADH_mt [cytosol] + H+_mt [cytosol] + 5-Hydroxyindoleacetate_mt [mitochondria]

39. 3-Hydroxy-L-kynurenine:2-oxoglutarate aminotransferase
   2-Oxoglutarate_mt [cytosol] + 3-Hydroxy-L-kynurenine_mt [mitochondria] => L-Glutamate_mt [mitochondria] + 4-(2-Amino-3-hydroxyphenyl)-2,4-dioxobutanoate_mt [mitochondria]

40. L-Kynurenine:2-oxoglutarate aminotransferase
   2-Oxoglutarate_mt [cytosol] + L-Kynurenine_mt [mitochondria] => L-Glutamate_mt [mitochondria] + 4-(2-Aminophenyl)-2,4-dioxobutanoate_mt [mitochondria]

41. melatonin:oxygen 2,3-dioxygenase (indole-decyclizing)
   Oxygen + Melatonin => Formyl-N-acetyl-5-methoxykynurenamine  (cytosol)

42. Substrate,reduced-flaboprotein:oxygen oxidoreductase
   Oxygen + Melatonin + Reduced flavoprotein => H2O + Oxidized flavoprotein + 6-Hydroxymelatonin  (cytosol)

43. rxn02781
   Xanthurenic acid => 8-Methoxykynurenate  (cytosol)

44. 3-Hydroxykynurenamine:oxygen
   Oxygen + 3-Hydroxykynurenamine => NH3 + H2O2 + 4,8-Dihydroxyquinoline  (cytosol)

45. 3-Hydroxykynurenamine:oxygen
   Oxygen_mt [cytosol] + 3-Hydroxykynurenamine_mt [mitochondria] => NH3_mt [cytosol] + H2O2_mt [mitochondria] + 4,8-Dihydroxyquinoline_mt [mitochondria]

46. 5-Hydroxykynurenamine:oxygen
   Oxygen_mt [cytosol] + 5-Hydroxykynurenamine_mt [mitochondria] => NH3_mt [cytosol] + H2O2_mt [mitochondria] + 4,6-Dihydroxyquinoline_mt [mitochondria]